MRIT complex

Organism: Homo sapiens

Subunits
Bcl-2-like protein 1 (BCL2L1, UniProt Q07817). Potent inhibitor of cell death. Inhibits activation of caspases. Appears to regulate cell death by blocking the voltage-dependent anion channel (VDAC) by binding to it and preventing the release of the caspase activator, CYC1, from the mitochondrial membrane. Also acts as a regulator of G2 checkpoint and progression to cytokinesis during mitosis.
Caspase-8 (CASP8, UniProt Q14790), EC 3.4.22.61. Most upstream protease of the activation cascade of caspases responsible for the TNFRSF6/FAS mediated and TNFRSF1A induced cell death. Binding to the adapter molecule FADD recruits it to either receptor. The resulting aggregate called death-inducing signaling complex (DISC) performs CASP8 proteolytic activation. The active dimeric enzyme is then liberated from the DISC and free to activate downstream apoptotic proteases. Proteolytic fragments of the N-terminal propeptide (termed CAP3, CAP5 and CAP6) are likely retained in the DISC. Cleaves and activates CASP3, CASP4, CASP6, CASP7, CASP9 and CASP10. May participate in the GZMB apoptotic pathways. Cleaves ADPRT. Hydrolyzes the small-molecule substrate, Ac-Asp-Glu-Val-Asp-|-AMC. Likely target for the cowpox virus CRMA death inhibitory protein. Isoform 5, isoform 6, isoform 7 and isoform 8 lack the catalytic site and may interfere with the pro-apoptotic activity of the complex.
CASP8 and FADD-like apoptosis regulator (CFLAR, UniProt O15519). Apoptosis regulator protein which may function as a crucial link between cell survival and cell death pathways in mammalian cells. Acts as an inhibitor of TNFRSF6 mediated apoptosis. A proteolytic fragment (p43) is likely retained in the death-inducing signaling complex (DISC) thereby blocking further recruitment and processing of caspase-8 at the complex. Full length and shorter isoforms have been shown either to induce apoptosis or to reduce TNFRSF-triggered apoptosis. Lacks enzymatic (caspase) activity.